Transcription factor: HDAC10 (histone deacetylase 10)
Species: Homo sapiens
Database: TRRUST v2
Content: regulatory links found by sentence-based text mining and checked by hand

Repressed targets (1):
- TXNIP (thioredoxin interacting protein): PMID 20680488
